Ctnnd1 (catenin delta 1)
Rattus norvegicus, PhosphoSitePlus regulatory sites

Protein type: Actin-binding; Adaptor/scaffold; Cell adhesion; G protein regulator, misc.; Motility/polarity/chemotaxis
UniProt: D3ZZZ9

Modified sites with a known effect (1):
- T310 phosphorylation: GTARRTGtPSDPRRR | function: intracellular localization; activity, inhibited | process: cell motility, induced | protein binding: CDH2 (disrupted) | PMID 24929360
